Automatic matches of the figure's words to Homo sapiens gene names (unchecked): TNFRSF11A, TNFRSF11B, BMP4, BMP5, GDF2, BMP15, BMP10, BMP1, BMP2, BMP3, BMP6, BMP7, BMP8B, GDF1, GDF5, GDF3, GDF7, BMP8A, GDF6, TNFSF11, SMAD5, SMAD9, SMAD1, MAPK3, MAP2K1, SMAD2, SMAD6, SMAD3, SMAD4, SMAD7, MAPK1

Caption: Col-GAG induces osteogenic differentiation of primary hMSCs via both an autogenous activation of the canonical BMPR signaling pathway with phosphorylation of Smad1/5/8 and phosphorylation of ERK1/2 (Mechanism 1, green arrows). Col-GAG directly inhibits resorptive activity of osteoclasts even in the absence of differentiating hMSCs (Mechanism 2, red line). Although OPG expression is present in hMSCs differentiated on Col-GAG, a net activation of osteoclast mediated resorption occurs through unclear mechanisms (Mechanism 3, blue dashed line).
Paper: Nanoparticulate Mineralized Collagen Glycosaminoglycan Materials Directly and Indirectly Inhibit Osteoclastogenesis and Osteoclast Activation. Xiaoyan Ren, et al. J Tissue Eng Regen Med. ;13(5):823-834. PMC6529242, Figure 6
Pathway figure: Mechanisms induced by Col-GAG on osteoprogenitors and osteoclast progenitors
